MNXR123463: trans-delta2-cis-delta19-C38:2-[acyl-carrier protein] reductase

Reaction: NADH + O-[S-(2E,19Z-octatriacontadienoylpantetheine)-4'-phosphoryl]-L-serine(1-) residue + H(+) = a cis-delta19-C38:1-[acp] + NAD(+)
Mass and charge balanced.
Compounds:
- NADH (MNXM10; chebi:57945), C21H27N7O14P2, charge -2, SMILES NC(=O)C1=CN([C@@H]2O[C@H](COP(=O)([O-])OP(=O)([O-])OC[C@H]3O[C@@H](N4C=NC5=C4N=CN=C5N)[C@H](O)[C@@H]3O)[C@@H](O)[C@H]2O)C=CC1
- O-[S-(2E,19Z-octatriacontadienoylpantetheine)-4'-phosphoryl]-L-serine(1-) residue (MNXM13125; chebi:87923), C52H95N3O9PS*2, charge -1, SMILES [*]N[C@@H](COP(=O)([O-])OCC(C)(C)[C@@H](O)C(=O)NCCC(=O)NCCSC(=O)/C=C/CCCCCCCCCCCCCCC/C=C\CCCCCCCCCCCCCCCCCC)C([*])=O
- H(+) (MNXM1; mnx:PROTON), H, charge 1, SMILES [H+]
- a cis-delta19-C38:1-[acp] (MNXM11086; metacycM:cis-delta19-C38-ACPs), C52H97N3O9PS*2, charge -1, SMILES [*]N[C@@H](COP(=O)([O-])OCC(C)(C)[C@@H](O)C(=O)NCCC(=O)NCCSC(=O)CCCCCCCCCCCCCCCCC/C=C\CCCCCCCCCCCCCCCCCC)C([*])=O
- NAD(+) (MNXM8; chebi:57540), C21H26N7O14P2, charge -1, SMILES NC(=O)C1=CC=C[N+]([C@@H]2O[C@H](COP(=O)([O-])OP(=O)([O-])OC[C@H]3O[C@@H](N4C=NC5=C4N=CN=C5N)[C@H](O)[C@@H]3O)[C@@H](O)[C@H]2O)=C1
EC numbers: 1.3.1.10 (enoyl-[acyl-carrier-protein] reductase (NADPH, Si-specific)); 1.3.1.118 (meromycolic acid enoyl-[acyl-carrier-protein] reductase)

The same reaction in each source database:
- MetaCyc RXN1G-1130 (trans-delta2-cis-delta19-C38:2-[acyl-carrier protein] reductase): a cis-delta19-C38:1-[acp] + NAD+ <= a trans-delta2-cis-delta19-C38:2-[acp] + NADH + H+
- ModelSEED rxn26541 (trans-delta2-cis-delta19-C38:2-[acyl-carrier protein] reductase; RXN1G-1130.c): NADH + H+ + a trans-delta2-cis-delta19-C38:2-[acp] = NAD + a cis-delta19-C38:1-[acp]
- ModelSEED rxn38553 (trans-delta2-cis-delta19-C38:2-[acyl-carrier protein] reductase; RXN1G-1130.d): NADH + H+ + a trans-delta2-cis-delta19-C38:2-[acp] = NAD + a cis-delta19-C38:1-[acp]
